Pathway figure: Network Pharmacology-Based Analysis of the Underlying Mechanism of Hyssopus cuspidatus Boriss. for Antiasthma: A Characteristic Medicinal Material in Xinjiang
Paper: Network Pharmacology-Based Analysis of the Underlying Mechanism of Hyssopus cuspidatus Boriss. for Antiasthma: A Characteristic Medicinal Material in Xinjiang. Rongchang Liu, et al. Evid Based Complement Alternat Med. 2021;2021:7671247. PMC8648465, F7
Text mining of the figure suggests these Homo sapiens genes: TNF, TRADD, BORA, TAB2, MX1, MAX, MPI, JUN

Caption: MAPK signaling pathway enrichment analysis (red rectangles represent important targets).
